MNXR200606: reaction in the MetaNetX namespace

Reaction: 4-acylated lipid A (Salmonella) + (R)-3-(Tetradecanoyloxy)tetradecanoic acid = lipid A (E. coli) + H2O
Mass and charge balanced.
Compounds:
- 4-acylated lipid A (Salmonella) (MNXM1560165; metacycM:CPD1R65-5), C66H122N2O22P2, charge -4, SMILES CCCCCCCCCCCC(=O)O[C@H](CCCCCCCCCCC)CC(=O)N[C@H]1[C@H](OC[C@H]2O[C@H](OP(=O)([O-])[O-])[C@H](NC(=O)C[C@H](O)CCCCCCCCCCC)[C@@H](OC(=O)C[C@H](O)CCCCCCCCCCC)[C@@H]2O)O[C@H](CO)[C@@H](OP(=O)([O-])[O-])[C@@H]1O
- (R)-3-(Tetradecanoyloxy)tetradecanoic acid (MNXM814721; keggC:C22000), C28H54O4, charge 0, SMILES CCCCCCCCCCCCCC(=O)O[C@H](CCCCCCCCCCC)CC(=O)O
- lipid A (E. coli) (MNXM4655; chebi:134257), C94H174N2O25P2, charge -4, SMILES CCCCCCCCCCCCCC(=O)O[C@H](CCCCCCCCCCC)CC(=O)O[C@@H]1[C@@H](NC(=O)C[C@@H](CCCCCCCCCCC)OC(=O)CCCCCCCCCCC)[C@H](OC[C@H]2O[C@H](OP(=O)([O-])[O-])[C@H](NC(=O)C[C@H](O)CCCCCCCCCCC)[C@@H](OC(=O)C[C@H](O)CCCCCCCCCCC)[C@@H]2O)O[C@H](CO)[C@H]1OP(=O)([O-])[O-]
- H2O (WATER; mnx:WATER), H2O, charge 0, SMILES [H]O[H]
EC numbers: 3.1.1.M25

The same reaction in each source database:
- MetaCyc RXN1R65-48: lipid A (E. coli) + H2O => 4-acylated lipid A (Salmonella) + (3R)-3-(tetradecanoyloxy)tetradecanoate + H+
